putative Mg2+ transporter-C (MgtC) family protein
KEGG ortholog K07507
Symbol: mgtC

[Functional classification]
* KEGG Orthology (KO) > Brite Hierarchies > Protein families: signaling and cellular processes > Transporters
* Transporters > Other transporters > Others

[Genes in model organisms]
* Escherichia coli K-12 MG1655: yhiD
* Bacillus subtilis subsp. subtilis 168: sapB
* Mycobacterium tuberculosis H37Rv: mgtC
* Pseudomonas aeruginosa PAO1: PA2148, PA2558, PA4635
* Synechocystis sp. PCC 6803: mgtC

[Cross-references]
* COG: COG1285
* TC: 9.B.20

[References]
* Gunzel D et al. The MgtC virulence factor of Salmonella enterica serovar Typhimurium activates Na(+),K(+)-ATPase. J Bacteriol 188:5586-94 (2006) doi:10.1128/JB.00296-06
* Moncrief MB and Maguire ME. Magnesium and the role of MgtC in growth of Salmonella typhimurium. Infect Immun 66:3802-9 (1998) PMID:9673265
